Pathway figure: Hypothetical regulatory network schematic of TFs, flavonoid-related pathways genes, and flavonoid metabolites related to pigment deposition in GCFs via MeJA-mediated signaling
Paper: Combined Analysis of Transcriptomes and Metabolomes Reveals That MeJA-Mediated Flavonoid Biosynthesis Is Crucial for Pigment Deposition in Naturally Colored Green Cotton Fibers. Shuangquan Xie, et al. Genes (Basel). 2025 May;16(5). PMC12110993, F8

Caption: A hypothetical regulatory network schematic of TFs, flavonoid-related pathways genes, and flavonoid metabolites related to pigment deposition in GCFs via MeJA-mediated signaling. Each metabolite is represented with a different color background
